Organism: Shewanella putrefaciens (strain CN-32 / ATCC BAA-453)

Sub-pathway: (S)-tetrahydrodipicolinate from L-aspartate
Step 3 of 4: 4-hydroxy-tetrahydrodipicolinate synthase, gene dapA (Sputcn32_1702), UniProt A4Y644, EC 4.3.3.7
  L-aspartate 4-semialdehyde + pyruvate = (2S,4S)-4-hydroxy-2,3,4,5-tetrahydrodipicolinate + H2O + H(+) [RHEA:34171]
  Location: Cytoplasm
  Function: Catalyzes the condensation of (S)-aspartate-beta-semialdehyde [(S)-ASA] and pyruvate to 4-hydroxy-tetrahydrodipicolinate (HTPA).
  Evidence for the pathway: by sequence model
Step 4 of 4: 4-hydroxy-tetrahydrodipicolinate reductase, gene dapB (Sputcn32_2941), UniProt A4Y9M3, EC 1.17.1.8
  (S)-2,3,4,5-tetrahydrodipicolinate + NAD(+) + H2O = (2S,4S)-4-hydroxy-2,3,4,5-tetrahydrodipicolinate + NADH + H(+) [RHEA:35323]
  (S)-2,3,4,5-tetrahydrodipicolinate + NADP(+) + H2O = (2S,4S)-4-hydroxy-2,3,4,5-tetrahydrodipicolinate + NADPH + H(+) [RHEA:35331]
  Location: Cytoplasm
  Evidence for the pathway: by sequence model

Sub-pathway: LL-2,6-diaminopimelate from (S)-tetrahydrodipicolinate (succinylase route)
Step 1 of 3: 2,3,4,5-tetrahydropyridine-2,6-dicarboxylate N-succinyltransferase, gene dapD (Sputcn32_1345), UniProt A4Y540, EC 2.3.1.117
  (S)-2,3,4,5-tetrahydrodipicolinate + succinyl-CoA + H2O = (S)-2-succinylamino-6-oxoheptanedioate + CoA [RHEA:17325]
  Location: Cytoplasm
  Evidence for the pathway: by sequence model
Step 3 of 3: Succinyl-diaminopimelate desuccinylase, gene dapE (Sputcn32_2123), UniProt A4Y7B1, EC 3.5.1.18
  N-succinyl-(2S,6S)-2,6-diaminopimelate + H2O = (2S,6S)-2,6-diaminopimelate + succinate [RHEA:22608]
  Cofactors: Zn(2+), Co(2+)
  Function: Catalyzes the hydrolysis of N-succinyl-L,L-diaminopimelic acid (SDAP), forming succinate and LL-2,6-diaminopimelate (DAP), an intermediate involved in the bacterial biosynthesis of lysine and meso-diaminopimelic acid, an essential component of bacterial cell walls.
  Evidence for the pathway: by sequence model

Sub-pathway: DL-2,6-diaminopimelate from LL-2,6-diaminopimelate
Step 1 of 1: Diaminopimelate epimerase, gene dapF (Sputcn32_3582), UniProt A4YBF7, EC 5.1.1.7
  (2S,6S)-2,6-diaminopimelate = meso-2,6-diaminopimelate [RHEA:15393]
  Location: Cytoplasm
  Evidence for the pathway: by sequence model

Pathway: L-lysine biosynthesis via DAP pathway (amino-acid biosynthesis) in Shewanella putrefaciens (strain CN-32 / ATCC BAA-453).
